Curated chemical-gene interactions, Comparative Toxicogenomics Database
Organism: Acanthogobius hasta

The compound results in decreased expression of mRNA:
- PGD, PPARA (PMID 28411055)

Interactions in context:
- the compound inhibits the reaction [Iron results in decreased expression of ACACA mRNA] (PMID 28411055)
- the compound inhibits the reaction [Iron results in increased expression of CPT1A mRNA] (PMID 28411055)
- the compound inhibits the reaction [Iron results in decreased expression of FASN mRNA] (PMID 28411055)
- the compound affects the reaction [Iron affects the expression of G6PD mRNA] (PMID 28411055)
- the compound inhibits the reaction [Iron results in increased expression of LIPEA mRNA] (PMID 28411055)
- the compound affects the reaction [Iron affects the expression of MEN mRNA] (PMID 28411055)
- the compound inhibits the reaction [Iron results in decreased expression of PGD mRNA] (PMID 28411055)
- the compound affects the reaction [Iron affects the expression of PPARA mRNA] (PMID 28411055)

Compound: GW 6471 (MeSH C449302)
